ADRA1B-RAB4A complex, norepinephrine-stimulated
Homo sapiens, CORUM

The Rab GTPase family controls endocytosis, vesicular trafficking, and endosomal fusion. Among their properties is the differential distribution of its members on the surface of various organelles. In the endocytic pathway, Rab5 controls traffic from the plasma membrane to early endosomes, whereas Rab4 and Rab11 regulate rapid and slow recycling from early endosomes to the plasma membrane, respectively. Moreover, Rab7 and Rab9 regulate the traffic from late endosomes to lysosomes and recycling to the trans-Golgi. When alpha1B-adrenergic receptors were stimulated with noradrenaline (norepinephrine), the receptors interacted with proteins present in early endosomes, such as the early endosomes antigen 1, Rab5, Rab4, and Rab11 but not with late endosome markers, such as Rab9 and Rab7. In contrast, sphingosine 1-phosphate stimulation induced rapid and transient alpha1B-adrenergic receptor interaction of relatively small magnitude with Rab5 and a more pronounced and sustained one with Rab9; interaction was also observed with Rab7 (PMID: 25799564).

Synonyms: ADRA1B-RAB4A complex, noradrenalin-stimulated
Functions: endocytosis; G protein-coupled receptor signaling pathway; receptor internalization; adrenergic receptor signaling pathway
Drugs: Norepinephrine stimulated the interaction between the alpha1B-adrenergic receptor and RAB4A (PMID: 25799564).
Cell line: HEK293 cells
Purification: fluorescent resonance energy transfer
Reference: PMID 25799564

Subunits (2):
- ADRA1B (adrenoceptor alpha 1B): Alpha-1B adrenergic receptor
- RAB4A (RAB4A, member RAS oncogene family): Ras-related protein Rab-4A
